Drug: Risovalisib mesilate hydrate (JAN)
KEGG drug D12837
Also called: Risovalisib mesylate dihydrate

## Properties
Formula: C24H29F3N8O5S. CH4SO3. 2H2O
Exact mass: 730.2026
Mol weight: 730.74

## Efficacy
Antineoplastic, Phosphatidylinositol 3-kinase inhibitor

## Targets
PIK3CA

## Pathways of the targets
PI3K-Akt signaling pathway (hsa04151)
Pathways in cancer (hsa05200)

## Class
Antineoplastic
DG03139  PI3K inhibitor

## Classification
Drug groups > Antineoplastic > DG03139  PI3K inhibitor > DG03302  Risovalisib
Target-based classification of drugs > Enzymes > Transferases (EC2) > Phosphotransferase > PIK3CA

## Comment
Chemical structure group: DG03302

## Cross-references
PubChem: 497621250
